Organism: Saccharomyces cerevisiae S288C
EC: 2.5.1.6
General function: Coenzyme transport and metabolism
Specific function: Catalyzes the formation of S-adenosylmethionine from methionine and ATP

Reactions
L-Methionine + Adenosine triphosphate + water => phosphate + Pyrophosphate + S-Adenosyl-L-methionine
L-Methionine + Adenosine triphosphate + water => Pyrophosphate + phosphate + S-Adenosylmethionine

Pathways
Methionine metabolism and salvage (PW002384); Selenocompound metabolism (PW002472); beta-Alanine metabolism (PW002381); Cysteine and methionine metabolism (ec00270); Selenocompound metabolism (ec00450); beta-Alanine metabolism (ec00410)

Metabolites
Adenosine triphosphate; Pyrophosphate; S-Adenosylmethionine; L-Methionine; S-Adenosyl-L-methionine; water; phosphate

Gene Ontology
Function: nucleoside binding; purine nucleoside binding; adenyl nucleotide binding; adenyl ribonucleotide binding; ATP binding; transferase activity, transferring alkyl or aryl (other than methyl) groups; methionine adenosyltransferase activity; catalytic activity; transferase activity; binding
Process: one-carbon metabolic process; metabolic process; cellular metabolic process

References
PMID 3072475, PMID 9169867, PMID 9298649, PMID 14562106, PMID 12872131, PMID 17287358

Protein: S-adenosylmethionine synthase 2 (SAM2, YDR502C, UniProt P19358); also called AdoMet synthase 2, Methionine adenosyltransferase 2, MAT 2